A biosynthetic gene cluster
Organism: Amycolatopsis sp. EV170708-02-1 (NCBI taxon 2919322)
Biosynthetic class: NRPS, Type I; PKS
Locus: CP092497.1, positions 234499-296757
Annotation: completeness unknown, quality questionable.

Genes, in cluster order
nmvB (MJQ72_00970, UMP03490.1; 1010 aa, - strand): NmvB. predicted role: biosynthetic; domain order Condensation_LCL - AMP-binding - PCP
nmvQ (MJQ72_00975, UMP03491.1; 121 aa, - strand): NmvQ
nmvR (MJQ72_00980, UMP03492.1; 418 aa, - strand): NmvR. predicted role: biosynthetic, additional; domains p450
nmvI (MJQ72_00985, UMP03493.1; 197 aa, + strand): NmvI
nmvH (MJQ72_00990, UMP03494.1; 546 aa, + strand): NmvH. predicted role: transport
nmvS (MJQ72_00995, UMP03495.1; 396 aa, + strand): NmvS. predicted role: biosynthetic, additional; domains p450
nmvG (MJQ72_01000, UMP03496.1; 399 aa, - strand): NmvG. predicted role: biosynthetic, additional; domains p450
nmvF (MJQ72_01005, UMP03497.1; 481 aa, - strand): NmvF
nmvC (MJQ72_01010, UMP03498.1; 271 aa, - strand): NmvC
nmvP (MJQ72_01015; 249 aa, - strand): NmvP. predicted role: biosynthetic, additional; domains PCMT
nmvO (MJQ72_01020, UMP03499.1; 415 aa, - strand): NmvO. predicted role: biosynthetic, additional; domains p450
nmvN (MJQ72_01025, UMP03500.1; 897 aa, - strand): NmvN. predicted role: regulatory
nmvM (MJQ72_01030, UMP03501.1; 213 aa, - strand): NmvM
nmvL (MJQ72_01035, UMP03502.1; 505 aa, - strand): NmvL. predicted role: biosynthetic, additional; domains DAO
nmvJ (MJQ72_01040, UMP03503.1; 713 aa, - strand): NmvJ
nmvT (MJQ72_01045, UMP03504.1; 191 aa, + strand): NmvT
nmvE (MJQ72_01050, UMP03505.1; 269 aa, - strand): NmvE
nmvAV (MJQ72_01055, UMP03506.1; 2587 aa, - strand): NmvAV. predicted role: biosynthetic; domain order PKS_KS(Modular-KS) - PKS_AT - PKS_DH - PKS_KR - ACP - PKS_KS(Modular-KS) - PKS_AT - PKS_PP
nmvAIV (MJQ72_01060, UMP03507.1; 1760 aa, - strand): NmvAIV. predicted role: biosynthetic; domain order PKS_Docking_Nterm - PKS_KS(Modular-KS) - PKS_AT - PKS_DH - PKS_KR - ACP
nmvAIII (MJQ72_01065, UMP03508.1; 1548 aa, - strand): NmvAIII. predicted role: biosynthetic; domain order PKS_Docking_Nterm - PKS_KS(Modular-KS) - PKS_AT - PKS_KR - ACP - PKS_Docking_Cterm
nmvAII (MJQ72_01070, UMP03509.1; 1711 aa, - strand): NmvAII. predicted role: biosynthetic; domain order PKS_Docking_Nterm - PKS_KS(Modular-KS) - PKS_AT - PKS_DH - PKS_KR - PKS_PP - PKS_Docking_Cterm
nmvAIb (MJQ72_01075, UMP07726.1; 1124 aa, - strand): NmvAIb. predicted role: biosynthetic; domain order PKS_AT - PKS_KR - ACP - PKS_Docking_Cterm
nmvAIa (MJQ72_01080; 10 aa, - strand): NmvAIa
nmvD (MJQ72_01085, UMP03510.1; 269 aa, + strand): NmvD. predicted role: biosynthetic, additional; domain order PKS_KR

References: doi:10.26434/chemrxiv-2022-tt6c1

This cluster makes nocamycin V (MIBiG BGC0002649).

Compounds
nocamycin V: SMILES O=C1NCC(O)=C1C(/C=C/C(C)=C/[C@H]([C@@H]2[C@@H](C)[C@@H]3O[C@]4([C@@H](C(OC)=O)[C@@H](C)O[C@@]4(CO)CC3=O)O2)C)=O